Candidate Homo sapiens genes, from OCR of the figure and alias matching: AZIN2, GADL1, ABL2, RERE, ODC1, SLC25A21, LUM, DAO, AOC1, SMOX, PAOX, SMS, TBX4, SEPHS1, PDSS1, MPO

Caption: Current representation of tobacco alkaloid biosynthetic pathway. Enzymes highlighted in pink or blue background are those whose corresponding genes were either down-regulated or up-regulated, respectively, in genotypes with nic1/nic2 or myc2a alleles. Suppression or activation effects of nic1/nic2 or myc2a alleles are further represented by red or blue text, with corresponding up or down arrows indicating the direction of regulation for better illustration
Paper: Field performance, alkaloid quantities, and transcriptome profiles of nearly isogenic tobacco lines possessing alternative allelic combinations at the Nic1, Nic2, and Myc2a loci. Rui Shi, et al. BMC Genomics. 2025;26(NA). PMC12142837, F3
Pathway figure: Current representation of tobacco alkaloid biosynthetic pathway
